RhaR regulon
Thermotoga maritima MSB8, RegPrecise 3

Biological process: Rhamnose utilization; Rhamnose oligosaccharides utilization
Effector: Rhamnose
Regulator family: DeoR
Regulator locus tag: TM1069
Regulog: RhaR - Thermotogales
Regulator type: Transcription factor
Regulation mode: repressor
Size: 14 genes in 3 operons
Method: comparative genomics reconstruction; positions are relative to the first gene's start codon

Regulated operons:
- rtpE-rtpF-rtpG-rtpK-rtpL-gusB-TM1061. Site: TGTTGATATTATATTGATAA at -74 (score 6.1). Genes: rtpE (TM1067): Predicted rhamnose oligosaccharide ABC transporter, substrate-binding component; rtpF (TM1066): Predicted rhamnose oligosaccharide ABC transporter, permease component 1; rtpG (TM1065): Predicted rhamnose oligosaccharide ABC transporter, permease component 2; rtpK (TM1064): Predicted rhamnose oligosaccharide ABC transporter, ATP-binding component 2; rtpL (TM1063): Predicted rhamnose oligosaccharide ABC transporter, ATP-binding component 1; gusB (TM1062): putative beta-glucuronidase; TM1061: putative unsaturated glucuronyl hydrolase.
- rhaM2-rhaA-rhaD-rhaB-rhaC. Site: TTGTGATTAATTTATGATAA at -56 (score 6.7). Genes: rhaM2 (TM1070): L-rhamnose mutarotase, alternative; rhaA (TM1071): Alternative L-rhamnose isomerase (EC 5.3.1.14); rhaD (TM1072): Rhamnulose-1-phosphate aldolase (EC 4.1.2.19); rhaB (TM1073): Rhamnulokinase (EC 2.7.1.5); rhaC (TM1074): glycoside hydrolase family 2 sugar binding.
- rhaR-agu4C. Site: TTATCATAAATTAATCACAA at -71 (score 4.4). Genes: rhaR (TM1069): Predicted regulator of rhamnose utilization, DeoR family; agu4C (TM1068): Alpha-glucuronidase (EC 3.2.1.139).
